Leucovorin
Caenorhabditis elegans, Comparative Toxicogenomics Database, MeSH D002955

Leucovorin results in decreased activity of protein:
- folt-1 (PMID 17475669)

Interactions in context:
- Leucovorin inhibits the reaction [FOLT-1 protein results in increased uptake of Folic Acid] (PMID 17475669)
